choline biosynthesis I

Organism: Arabidopsis thaliana
Source: AraCyc 15.0

Reactions in order:
1. H+ + L-serine => ethanolamine + CO2 (EC 4.1.1; RXN-5641)
   enzyme: serine decarboxylase, encoded by AT1G43710.1; Km L-serine 12000 µM; evidence: experimental, PMID 11461929. Note: The putative serine decarboxylase (AtSDC) cDNA from Arabidopsis thaliana was isolated by searching for sequence homologues to other amino acid decarboxylases in GenBank and characterized by expression in E. coli. The function of the recombinant protein was verified by complementation of a yeast mutant that lacks phosphatidylserine decarboxylase activity and depends on ethanolamine for phospholipid biosynthesis. The protein restored the wild-type content of phophatidylethanolamine, proving that the recombinant enzyme catalyzed the decarboxylation of serine to ethanolamine, which was subsequently incorporated into phospholipids via the Kennedy pathway bypassing the blocked phosphatidylserine carboxylase. The serine decarboxylase was soluble and its activity was highly dependent on pyridoxal 5'-phosphate (PLP), which clearly distinguish this protein from phosphatidylserine carboxylase, which is a membrane protein that requires a pyrovoyl cofactor [PMID 11461929]. The protein is presumably a tetramer with a native molecular weight of 210 kDa.
2. ethanolamine + ATP => H+ + O-phosphoethanolamine + ADP (EC 2.7.1.82; ETHANOLAMINE-KINASE-RXN)
   enzyme: ethanolamine kinase, encoded by AT1G71697.1, AT1G74320.1, AT4G09760.1, AT2G26830.1; evidence: computational
3. S-adenosyl-L-methionine + O-phosphoethanolamine => H+ + S-adenosyl-L-homocysteine + N-methylethanolamine phosphate (EC 2.1.1.103; 2.1.1.103-RXN)
   enzyme: phosphoethanolamine N-methyltransferase, encoded by AT5G14430.1, AT5G06050.1, AT1G48600.2, AT1G04430.1, AT1G73600.2; evidence: computational
   enzyme: phosphoethanolamine N-methyltransferase, encoded by AT3G18000.1; evidence: computational, experimental, PMID 11115895
4. S-adenosyl-L-methionine + N-methylethanolamine phosphate => H+ + N-dimethylethanolamine phosphate + S-adenosyl-L-homocysteine (EC 2.1.1.103; RXN-5642)
   enzyme: phosphoethanolamine N-methyltransferase, encoded by AT3G18000.1; evidence: computational, experimental, PMID 11115895
   enzyme: phosphoethanolamine N-methyltransferase, encoded by AT1G73600.2, AT1G48600.2; evidence: computational
5. S-adenosyl-L-methionine + N-dimethylethanolamine phosphate => H+ + phosphocholine + S-adenosyl-L-homocysteine (EC 2.1.1.103; RXN-5643)
   enzyme: phosphoethanolamine N-methyltransferase, encoded by AT3G18000.1; evidence: computational, experimental, PMID 11115895. Note: The Arabidopsis phosphoethanolamine N-methyltransferase (PEAMT) was isolated by complementation of a yeast mutant (Saccharomyces cerevisiae opi3) lacking the methyltransferase steps along the phosphatidyl-base pathway necessary for the synthesis of phosphatidylcholine (PC) in yeast. Sequence comparison revealed that the isolated cDNA from Arabidopsis was not homologous to any yeast phospholipid N-methyltransferase but was rather similar to other classes of methyltransferases. Although the complemented yeast accumulated phosphatidylcholine, the amount was distinctive lower than that of the yeast wild type. It was demonstrated that the pathway, leading to PC had been modified. The methylation steps were not carried out at the phosphatidyl-base level but instead at the phospho-base level. This resulted in the accumulation of phosphethanolamine which in return constitutes a substrate for the consecutive steps leading to PC via the CDP-choline pathway, albeit to a lesser extent. It has been demonstrated that the PEAMT could methylate all three phospho-base compounds, converting phosphoethanolamine with the highest efficiency of 13.4 nmol/min/mg protein and dimethylphosphoethanolamine with 8.5 nmol/min/mg protein. The enzyme localization points to the cytoplasm as shown by hydropathy analysis, which is different from the membrane-bounded (ER) phospholipid N-methyltransferases (PLMT's) of yeast [PMID 11115895].
   enzyme: phosphoethanolamine N-methyltransferase, encoded by AT5G14430.1, AT1G48600.2, AT1G73600.2, AT1G04430.1; evidence: computational
6. phosphocholine + H2O => choline + phosphate (EC 3.1.3.75; RXN-5647)
   enzyme: phosphoethanolamine/phosphocholine phosphatase, encoded by AT1G17710.1; evidence: computational

Genes (12): EMB1075, CK1, AT1G74320, AT4G09760, emb1187, AT5G14430, AT5G06050, XPL1, PMEAMT, AT1G04430, AT1G73600, PEPC1

Identifier: PWY-3385
Pathway class: Choline Biosynthesis
Linked pathways: phosphocholine -> choline biosynthesis III
Evidence: experimental
References: PMID 12215503, 11461929, 14634155, 11481443, 10799484, 12228655, 12232019, 10806254

Summary:
General information: Choline is a fundamental metabolite in plants because of its contribution to the synthesis of the membrane phospholipid phosphatidylcholine, which accounts for 40 to 60% of lipids in non-plastid plant membranes [PMID 12215503]. Choline is also a precursor for the formation of glycine betaine (glycine betaine biosynthesis III (plants)) in certain plants such as spinach, where this osmoprotectant is accumulated and confers also tolerance to salinity, drought, and other environmental stresses. In addition choline has been recognized as an essential nutrient for humans [PMID 11481443].

The choline biosynthetic pathway enables plants to decouple choline synthesis from lipid metabolism (Kennedy pathway - diacylglycerol and triacylglycerol biosynthesis) and provides them with the metabolic flexibility to adapt to environmental conditions where large and variable amounts of choline are beneficial for survival [PMID 11461929].

Pathway information: The first step in choline biosynthesis is the direct decarboxylation of serine to ethanolamine [PMID 11461929], which is catalyzed by a serine decarboxylase unique to plants [PMID 14634155]. Ethanolamine is widely recognized as the entrance compound to choline biosynthesis. 

The synthesis of choline from ethanolamine may take place at three parallel pathways, where three consecutive N-methylation steps are carried out either on free bases, phospho-bases, or phosphatidyl-bases [PMID 11481443]. Although choline biosynthesis accommodates different pathways in plants, most of them share the enzymatic step forming phosphoethanolamine. The N-methylation, catalyzed by the phosphoethanolamine N-methyltransferase (PEAMT), is considered to be the committing step exerting a major control over flux throughout the pathway. It has been demonstrated that the PEAMT of spinach catalyzes all three N-methylations necessary to yield phosphocholine. The confirmed intermediates of this pathway have been determined as monomethyl- and dimethylphosphoethanolamine [PMID 10799484]. However, Weretilnyk and coworkers [PMID 12228655] argued that the N-methylation of those three steps may be exercised by two different enzymes as they found a different behavior of the enzyme(s) in response to different light settings. 

The pathway displayed (methylation pathway) represents the main biosynthetic route as found in the chenopods family. The N-methylation may also occur species-specific on the free-base level or the phosphatidyl-base level as shown for soybean, castor bean and barley. Consequently, it has been assumed that the reactions embedded in the nucleotide and methylation pathways may be two characteristics of one overall phosphoaminoalcohol pathway for the formation of phosphatidylcholine in plants.

The further metabolic fate of phosphocholine is also species-specific. Phosphocholine can either be directly dephosphorylated to release choline as observed in spinach [PMID 12232019] or incorporated into phosphatidylcholine with the subsequent release of choline, as in tobacco [PMID 10806254]. It has also been suggested that the hydrolization of sinapine yielding sinapic acid and cholin (sinapate ester biosynthesis) may contribute to the content of free choline in plants.

The biosynthesis of choline appears to be regulated by a feedback response of phosphocholine inhibiting its own synthesis by decreasing N-methyltransferase (PEAMT) activities involved in the pathway [PMID 10799484]. Pre-growth of carrot and soybean suspension cells as well as Lemna paucicostata in choline enriched culture medium caused a significant decrease of methylated derivatives of phosphoethanolamine. In contrast, the activity of PEAMT was considerably increased when plants were exposed to salt stress [PMID 10799484] [PMID 12232019], which is consistent with the high demand for choline as osmoprotectant precursor in such plants.
